Enzyme: CDKL5 (cyclin dependent kinase like 5)
Species: Homo sapiens
Database: iPTMnet

Substrates (phosphorylation sites) (2):
- AMPH (amphiphysin): S293 (neXtProt); PMID 23651931
- LRRC4C (leucine rich repeat containing 4C): S631 (SIGNOR); PMID 22922712
